Phospholipid Biosynthesis (SMP0001017, PW001001)

Organism: Escherichia coli
Category: Metabolite Pathway / Metabolic

Description:
Phospholipids are membrane components in E. coli. The major phospholipids of E. coli are phosphatidylethanolamine, phosphatidylglycerol, and cardiolipin. All phospholipids contain sn-glycerol-3-phosphate esterified with fatty acids at the sn-1 and sn-2 positions. The reaction starts from a glycerone phosphate (dihydroxyacetone phosphate) produced in glycolysis. The glycerone phosphate is transformed into an sn-glycerol 3-phosphate (glycerol 3 phosphate) by NADPH-driven glycerol-3-phosphate dehydrogenase. sn-Glycerol 3-phosphate is transformed to a 1-acyl-sn-glycerol 3-phosphate (lysophosphatidic acid). This can be achieved by an sn-glycerol-3-phosphate acyltransferase that interacts either with a long-chain acyl-CoA or with an acyl-[acp]. The 1-acyl-sn-glycerol 3-phosphate is transformed into a 1,2-diacyl-sn-glycerol 3-phosphate (phosphatidic acid) through a 1-acylglycerol-3-phosphate O-acyltransferase. This compound is then converted into a CPD-diacylglycerol through a CTP phosphatidate cytididyltransferase. CPD-diacylglycerol can be transformed either into an L-1-phosphatidylserine or an L-1-phosphatidylglycerol-phosphate through a phosphatidylserine synthase or a phosphatidylglycerophosphate synthase, respectively. The L-1-phosphatidylserine transforms into L-1-phosphatidylethanolamine through a phosphatidylserine decarboxylase. On the other hand, L-1-phosphatidylglycerol-phosphate gets transformed into an L-1-phosphatidyl-glycerol through a phosphatidylglycerophosphatase. These 2 products combine to produce a cardiolipin and an ethanolamine. The L-1 phosphatidyl-glycerol can also interact with cardiolipin synthase resulting in a glycerol and a cardiolipin.

Proteins:
1-acyl-sn-glycerol-3-phosphate acyltransferase (plsC, P26647); Cardiolipin synthase (clsA, P0A6H8); Glycerol-3-phosphate dehydrogenase [NAD(P)+] (gpsA, P0A6S7); Phosphatidylglycerophosphatase A (pgpA, P18200); CDP-diacylglycerol--serine O-phosphatidyltransferase (pssA, P23830); Putative cardiolipin synthase ybhO (clsB, P0AA84); Glycerol-3-phosphate acyltransferase (plsB, P0A7A7); CDP-diacylglycerol--glycerol-3-phosphate 3-phosphatidyltransferase (pgsA, P0ABF8); cardiolipin synthase c (clsC, P75919); Phosphatidate cytidylyltransferase (cdsA, P0ABG1); acyl-[acp]; Phosphatidylserine decarboxylase proenzyme (psd, P0A8K1); Phosphatidylglycerophosphatase B (pgpB, P0A924)

Metabolites:
Carbon dioxide; Coenzyme A; Cytidine monophosphate; Cytidine triphosphate; Dihydroxyacetone phosphate; Ethanolamine; Glycerol; Glycerol 3-phosphate; Hydrogen Ion; L-Serine; Lysophosphatidic acid; NADP; NADPH; Phosphate; Phosphatidic Acid; Pyrophosphate; Water; a CDP-diacylglycerol; a cardiolipin; a holo-[acyl-carrier protein]; an L-1-phosphatidyl-glycerol; an L-1-phosphatidylethanolamine; an L-1-phosphatidylglycerol-phosphate; an L-1-phosphatidylserine; long-chain fatty acyl-CoA

Reactions:
1. Dihydroxyacetone phosphate + Hydrogen Ion + NADPH => NADP + Glycerol 3-phosphate; catalyst: glycerol-3-phosphate dehydrogenase (aerobic) (gpsA); EC 1.1.1.94
2. acyl-[acp] + Glycerol 3-phosphate => a holo-[acyl-carrier protein] + Lysophosphatidic acid; catalyst: Glycerol-3-phosphate acyltransferase (plsB)
3. Lysophosphatidic acid + long-chain fatty acyl-CoA => Coenzyme A + Phosphatidic Acid; catalyst: 1-acyl-sn-glycerol-3-phosphate acyltransferase (plsC)
4. Cytidine triphosphate + Hydrogen Ion + Phosphatidic Acid => Pyrophosphate + a CDP-diacylglycerol; catalyst: Phosphatidate cytidylyltransferase (cdsA)
5. L-Serine + a CDP-diacylglycerol => Cytidine monophosphate + an L-1-phosphatidylserine + Hydrogen Ion; catalyst: CDP-diacylglycerol--serine O-phosphatidyltransferase (pssA)
6. an L-1-phosphatidylserine + Hydrogen Ion => Carbon dioxide + an L-1-phosphatidylethanolamine; catalyst: Phosphatidylserine decarboxylase proenzyme (psd); EC 4.1.1.65
7. a CDP-diacylglycerol + Glycerol 3-phosphate => Hydrogen Ion + Cytidine monophosphate + an L-1-phosphatidylglycerol-phosphate; catalyst: CDP-diacylglycerol--glycerol-3-phosphate 3-phosphatidyltransferase (pgsA); in Cytoplasm
8. Water + an L-1-phosphatidylglycerol-phosphate => an L-1-phosphatidyl-glycerol + Phosphate; catalyst: phosphatidylglycerophosphatase (pgpB, pgpA); EC 3.1.3.27
9. an L-1-phosphatidyl-glycerol + an L-1-phosphatidylethanolamine => Ethanolamine + a cardiolipin; catalyst: cardiolipin synthase c (clsC); EC 2.7.8.-
10. an L-1-phosphatidyl-glycerol => Glycerol + a cardiolipin; catalyst: cardiolipin synthase (clsB, clsA); EC 2.7.8.-
11. Lysophosphatidic acid + acyl-[acp] => a holo-[acyl-carrier protein] + Phosphatidic Acid; catalyst: 1-acyl-sn-glycerol-3-phosphate acyltransferase (plsC); EC 2.3.1.51
12. long-chain fatty acyl-CoA + Glycerol 3-phosphate => Coenzyme A + Lysophosphatidic acid; catalyst: Glycerol-3-phosphate acyltransferase (plsB)

Linked pathways:
Glycolysis and Pyruvate Dehydrogenase (SMP0000807) via Dihydroxyacetone phosphate

References:
PMID 26443744, PMID 8041620, PMID 9278503, PMID 16738553, PMID 10074094, PMID 6251087, PMID 6997313, PMID 1557036, PMID 2995358, PMID 3003065, PMID 8195097, PMID 9097040, PMID 2002065, PMID 9205837, PMID 2846511, PMID 8940025, PMID 9097039